# Flunisolide acetate (USAN)
KEGG drug D04214

Properties:
* Formula: C26H33FO7
* Exact mass: 476.2210
* Mol weight: 476.53

Efficacy:
* Anti-inflammatory, Glucocorticoid receptor agonist

Targets:
* NR3C1 (GR)

Pathways of the targets:
* Neuroactive ligand-receptor interaction (hsa04080)

Metabolism:
* Enzyme: CYP3A4

Class:
* Anti-inflammatory
* DG01955  Corticosteroid
* DG02068  Glucocorticoid
* Metabolizing enzyme substrate
* DG01633  CYP3A/CYP3A4 substrate
* DG02913  CYP3A4 substrate

Classification:
* Anatomical Therapeutic Chemical (ATC) classification > R RESPIRATORY SYSTEM > R01 NASAL PREPARATIONS > R01A DECONGESTANTS AND OTHER NASAL PREPARATIONS FOR TOPICAL USE > R01AD Corticosteroids > R01AD04 Flunisolide
* Anatomical Therapeutic Chemical (ATC) classification > R RESPIRATORY SYSTEM > R03 DRUGS FOR OBSTRUCTIVE AIRWAY DISEASES > R03B OTHER DRUGS FOR OBSTRUCTIVE AIRWAY DISEASES, INHALANTS > R03BA Glucocorticoids > R03BA03 Flunisolide
* Risk category of Japanese OTC drugs > Designated second-class OTC drugs > Inorganic and organic chemicals > Flunisolide
* Risk category of Japanese OTC drugs > Second-class OTC drugs > Inorganic and organic chemicals > Flunisolide
* Drug groups > Anti-inflammatory > DG01955  Corticosteroid > DG02068  Glucocorticoid > DG01040  Flunisolide
* Drug groups > Metabolizing enzyme substrate > DG01633  CYP3A/CYP3A4 substrate > DG02913  CYP3A4 substrate > DG01040  Flunisolide
* Target-based classification of drugs > Nuclear receptors > Estrogen like receptors > 3-Ketosteroid receptor > NR3C1 (GR)
* Drug metabolizing enzymes and transporters [br08309.html] > Drug metabolizing enzymes

Comment:
* ATC code: R01AD04 R03BA03
* Chemical structure group: DG01040
* Product (DG01040): D00324<US>

Cross-references:
* CAS: 4533-89-5
* PubChem: 47206160
* LigandBox: D04214
* J-GLOBAL: J297.803B
